KAT8
Organism: Homo sapiens

Complexes listed under this subunit:
- MSL1 x2, KAT8 x2 [PDB; PDB:4dnc]
- MSL complex: KANSL1, MSL3, KAT8, MSL2 [CORUM, Compleat; PMID 16227571]
- MSL acetyltransferase: MSL1, MSL3, KAT8, MSL2 [CORUM, Compleat, ComplexPortal, SIGNOR, hu.MAP2, hu.MAP3; PMID 16227571, 14755292, 22547026, 20018852; PDB:2Y0N, PDB:4B7Y, PDB:4B86, PDB:4DNC, PDB:2Y0M]